MNXR182035: quinone reductase

Reaction: NADH + delta-tocopherol = 6-geranylgeranyl-2-methylbenzene-1,4-diol + NAD(+)
Not balanced or not checked.
EC numbers: 1.6.5.2 (NAD(P)H dehydrogenase (quinone))

The same reaction in each source database:
- ModelSEED rxn36795 (quinone reductase; DT-diaphorase; NAD(P)H dehydrogenase; NAD(P)H dehydrogenase (quinone); NAD(P)H menadione reductase; NAD(P)H-quinone dehydrogenase; NAD(P)H-quinone oxidoreductase; NAD(P)H2 dehydrogenase (quinone); NAD(P)H: (quinone-acceptor)oxidoreductase; NAD(P)H: menadione oxidoreductase; NAD(P)H:(quinone-acceptor) oxidoreductase; NAD(P)H:quinone oxidoreductase; NADH-menadione reductase; NQO1; NQOR-RXN.c.metaexp.CPD-11712_DELTA-TOCOPHEROL_NAD_NADH; QR1; dehydrogenase, reduced nicotinamide adenine dinucleotide (phosphate, quinone); diaphorase; flavoprotein NAD(P)H-quinone reductase; menadione oxidoreductase; menadione reductase; naphthoquinone reductase; p-benzoquinone reductase; phylloquinone reductase; reduced NAD(P)H dehydrogenase; reduced nicotinamide-adenine dinucleotide (phosphate) dehydrogenase; viologen accepting pyridine nucleotide oxidoreductase; vitamin K reductase; vitamin-K reductase): NADH + delta-Tocopherol = NAD + 7 H+ + 2-methyl-6-geranylgeranyl-1,4-benzoquinol
- ModelSEED rxn36869 (quinone reductase; DT-diaphorase; NAD(P)H dehydrogenase; NAD(P)H dehydrogenase (quinone); NAD(P)H menadione reductase; NAD(P)H-quinone dehydrogenase; NAD(P)H-quinone oxidoreductase; NAD(P)H2 dehydrogenase (quinone); NAD(P)H: (quinone-acceptor)oxidoreductase; NAD(P)H: menadione oxidoreductase; NAD(P)H:(quinone-acceptor) oxidoreductase; NAD(P)H:quinone oxidoreductase; NADH-menadione reductase; NQO1; NQOR-RXN.d.metaexp.CPD-11712_DELTA-TOCOPHEROL_NAD_NADH; QR1; dehydrogenase, reduced nicotinamide adenine dinucleotide (phosphate, quinone); diaphorase; flavoprotein NAD(P)H-quinone reductase; menadione oxidoreductase; menadione reductase; naphthoquinone reductase; p-benzoquinone reductase; phylloquinone reductase; reduced NAD(P)H dehydrogenase; reduced nicotinamide-adenine dinucleotide (phosphate) dehydrogenase; viologen accepting pyridine nucleotide oxidoreductase; vitamin K reductase; vitamin-K reductase): NADH + delta-Tocopherol = NAD + 7 H+ + 2-methyl-6-geranylgeranyl-1,4-benzoquinol
